Sterigmatocystin
Mus musculus, Comparative Toxicogenomics Database, MeSH D013241

Sterigmatocystin results in increased expression of mRNA:
- Abcf1, Aimp1, Casp1, Ccl1, Ccl19, Ccl22, Ccl25, Ccl8, Ccr1, Ccr10, Ccr9, Ccr2, Ccr4, Ccr6, Ccr7, Ccr8, Cd40lg, Crp, Cx3cl1, Cxcl12, Cxcl13, Cxcl9, Cxcr3, Cxcr5, Ifng, Il10, Il10rb, Il11, Il13, Il15, Il16, Il17b, Il18, Il1r1, Il2rb, Il2rg, Il3, Il36a, Il5ra, Itgam, Lta, Mif, Pf4, Spp1, Tnf, Tnfrsf1a, Xcr1 (PMID 19818335)
- Blvrb, Cxcl2, Il1b, Nos2 (PMID 21356202)

Sterigmatocystin results in decreased expression of mRNA:
- Ccl20, Cxcl10, Cxcl11, Cxcl5, Il6st (PMID 19818335)

Sterigmatocystin results in increased expression of protein:
- Ccl3, Cxcl1, Cxcl10 (PMID 21356202)
- Tnf (PMID 19818335)

Sterigmatocystin affects the expression of mRNA:
- Ccl3, Cxcl1 (PMID 21356202)
